2-Hydroxy-5-methylquinone (cpd19582) in ModelSEED biochemistry

formula C7H5O3, charge -1, mass 138.0; SMILES CC1=CC(=O)C([O-])=CC1=O; InChIKey BMBZVGUSOUAIMK-UHFFFAOYSA-M

Synonyms: 2-Hydroxy-5-methyl-1,4-benzoquinone; 2-hydroxy-5-methylquinone(1-); 2H5MQ; 4-methyl-3,6-dioxocyclohexa-1,4-dien-1-olate

KEGG C18316; MetaCyc CPD-9135; ChEBI 88190

Formed in:
- NADPH + O2 + 4-Methyl-5-nitrocatechol => H2O + NADP + Nitrite + 2-Hydroxy-5-methylquinone (rxn16096, EC 1.13.12.-)
- O2 + 4-Methyl-5-nitrocatechol + NADH-P-OR-NOP <=> H2O + Nitrite + 2-Hydroxy-5-methylquinone + NAD-P-OR-NOP (rxn44349, EC 1.14.13.210)
- NADH + O2 + 4-Methyl-5-nitrocatechol => H2O + NAD + Nitrite + 2-Hydroxy-5-methylquinone (rxn52538)
Consumed in:
- NADH + 2 H+ + 2-Hydroxy-5-methylquinone <=> NAD + 2,4,5-Trihydroxytoluene (rxn16098, EC 1.1.1.-)